Organism: Escherichia coli K-12 MG1655
Source: EcoCyc 27.1

Reaction steps:
1. 2 ATP + L-glutamine + hydrogen carbonate + H2O => 2 H+ + carbamoyl phosphate + L-glutamate + phosphate + 2 ADP (EC 6.3.5.5)
   enzyme: carbamoyl phosphate synthetase, encoded by carA (b0032) + carB (b0033); cofactors: Mg2+; activated by ammonium (allosteric), L-ornithine (allosteric), K+, IMP (allosteric); inhibited by acivicin, L-azaserine, L-2-amino-4-oxo-5-chloropentanoate, cyanate (competitive), 6-diazo-5-oxonorleucine, UMP (allosteric), 6-diazo-5-oxo-norvaline; Km ATP 10 µM, ADP 101 µM, ATP 320 µM, ATP 29 µM, ATP 44 µM, ATP 240 µM, ATP 430 µM, ATP 440 µM, L-glutamine 120 µM, hydrogen carbonate 1330 µM, ADP 130 µM, L-glutamine 150 µM, hydrogen carbonate 640 µM; kcat L-glutamine 4 /s, L-glutamine 2.2 /s, ATP 3.6 /s, ATP 4.04 /s, ATP 4.79 /s; evidence: experimental, PMID 215204, 229896, 223631, 6996701, 1737023, 5332549, 5319709, 3525565, 2186028, 1868065, 1531767, 1459243, 8095404. Note: Much of the early biochemical work was done with enzyme purified from E. coli B, e.g. [PMID 14301456, 5326356, 5339549, 5339550, 5339592, 4875281, 4884140, 4895023, 4903882, 4944634, 5003988, 4552049, 4568602, 4361273, 4574650, 4358554, 4358555, 4361832, 235545, 240389, 241076, 184454, 189805, 189806, 202598, 203588, 6243640, 6248548, 6754720].  In addition to the Mg2+ needed to complex with the nucleotide substrate, free Mg2+ is an absolute requirement for activity. Other ions also bind at the divalent cation site and the nucleotide site [PMID 229896].  In vitro, the enzyme also catalyzed ATP synthesis from carbamoyl-phosphate and ADP in the reverse direction [PMID 1737023]. High concentrations of ammonium enable catalytic activity in the absence of glutamine [PMID 3525565].  Representative kinetic data shown in the table on this page are for the following activities of the carbamoyl phosphate synthetase complex (assay conditions varied): glutamine-dependent ATPase reaction [PMID 14718657, 20187643, 18458150, 17209549, 1737023, 15081891, 9361005, 15876373], bicarbonate-dependent ATPase reaction [PMID 1737023], ATP synthesis reaction [PMID 20187643, 12244118] and glutaminase reaction [PMID 20187643]. For example, the kinetic parameters given in [PMID 20187643] are as follows: for the glutamine-dependent ATPase activity the Km for ATP was 0.24 mM and the kcat was 3.60 s^-1; for the bicarbonate-dependent ATPase activity (measured in the absence of glutamine) the Km for ATP was 0.051 mM and the kcat was 0.170 s^-1; for glutaminase activity the Km for glutamine was 0.15 mM and the kcat was 2.20 s^-1; and for ATP synthesis from ADP and carbamoyl phosphate the Km for ADP was 0.13 mM and the kcat was 0.13 s^-1.  The glutaminase activity showed two pH optima at 4.3 and 9.3 [PMID 8095404].  Ornithine activates the overall reaction by decreasing the apparent Km for MgATP, while UMP inhibits the reaction by increasing the apparent Km for MgATP [PMID 1531767].
2. L-glutamate + acetyl-CoA => H+ + N-acetyl-L-glutamate + coenzyme A (EC 2.3.1.1)
   enzyme: N-acetylglutamate synthase, encoded by argA (b2818); inhibited by L-citrulline, Cd2+, Cu2+, Zn2+, L-indospicine, L-arginine, O-[L-norvalyl-5]-isourea, Hg2+; Km acetyl-CoA 47 µM, L-glutamate 2650 µM; evidence: experimental, PMID 16890
3. N-acetyl-L-glutamate + ATP => N-acetylglutamyl-phosphate + ADP (EC 2.7.2.8)
   enzyme: acetylglutamate kinase, encoded by argB (b3959); cofactors: Mg2+; Km ATP 290 µM, ATP 1100 µM, N-acetyl-L-glutamate 1300 µM, N-acetyl-L-glutamate 200 µM; evidence: experimental, PMID 10393305
4. H+ + N-acetylglutamyl-phosphate + NADPH <=> N-acetyl-L-glutamate 5-semialdehyde + NADP+ + phosphate (EC 1.2.1.38)
   enzyme: N-acetylglutamylphosphate reductase, encoded by argC (b3958); inhibited by Zn2+, Fe2+, Ni2+, Cu2+, a sulfhydryl reagent, Mn2+; Km phosphate 3000 µM; evidence: experimental, PMID 13863980. Note: This reaction can use arsenate in place of phosphate [PMID 4365537].  In general, inhibition of this reaction is more effective in the presence of phosphate [PMID 4365537].
5. N-acetyl-L-glutamate 5-semialdehyde + L-glutamate <=> N-acetyl-L-ornithine + 2-oxoglutarate (EC 2.6.1.11)
   enzyme: N-acetylornithine aminotransferase, encoded by gabT (b2662); cofactors: pyridoxal 5'-phosphate; Km N-acetyl-L-ornithine 17000 µM; evidence: experimental, PMID 25243376
   enzyme: N-acetylornithine aminotransferase, encoded by astC (b1748); cofactors: pyridoxal 5'-phosphate; Km N-acetyl-L-ornithine 3300 µM; kcat N-acetyl-L-ornithine 4.7 /s; evidence: author statement, experimental, PMID 9696779, 25243376. Note: An arginine-inducible acetylornithine transaminase has been isolated from E. coli W [PMID 8431, 112925]. The activity has not been characterized in E. coli K-12.  This activity has been assayed with the enzyme purified from E. coli BL21(DE3) [PMID 23484010].
   enzyme: N-acetylornithine aminotransferase, encoded by argD (b3359); cofactors: pyridoxal 5'-phosphate; inhibited by Fe2+, a sulfhydryl reagent, Cu2+; Km N-acetyl-L-ornithine 150 µM; kcat N-acetyl-L-ornithine 0.616667 /s; evidence: experimental, PMID 10074354, 6357954, 25243376. Note: The aminotransferase reaction can be assayed in both directions, but is physiologically favored in the N-acetyl-L-ornithine biosynthesis direction [PMID 10074354, 25243376].
6. N-acetyl-L-ornithine + H2O => L-ornithine + acetate (EC 3.5.1.16)
   enzyme: acetylornithine deacetylase, encoded by argE (b3957); cofactors: Zn2+; activated by phosphate, glutathione, Co2+; inhibited by Cd2+, Zn2+, a sulfhydryl reagent, Ni2+, N-α-acetyl-DL-norvaline, NaF (uncompetitive), acetate (competitive), EDTA, Cu2+, L-ornithine (competitive); Km N-acetyl-L-ornithine 2200 µM, N-acetyl-L-ornithine 800 µM, N-acetyl-L-ornithine 1200 µM, N-acetyl-L-ornithine 1560 µM; kcat N-acetyl-L-ornithine 1600 /s, N-acetyl-L-ornithine 3800 /s; evidence: experimental, PMID 1551850. Note: An 8-fold enhancement in enzyme activity was observed in the presence of 100 µM cobalt. Although the activity of the enzyme is stimulated 2-fold in the presence of 100 µM Zn(II), a further increase in the concentration of Zn(II) resulted in inhibition of the deacetylase activity. Zinc can bind stoichiometrically to the tight binding metal site but cobalt binds poorly to this site.   The enzyme exhibits absolute stereospecificity for acylated L-amino acids but is unable to hydrolyze N-acyl-D-amino acids. Similarly it is specific for α-N-acylated amino acids, showing no activity with ε-acetyl-L-lysine. The enzyme hydrolyzes chloro-N-acetylglycine and the N-acetylated and N-formylated forms of L-methionine.  The active site includes two metal ions, Zn and Co, and a single bridging water molecule that is hydrogen bonded to glutamate 144. Substrate binding occurs with the carbonyl group of the acyl moiety interacting with one of the metal ions, resulting in the polarization of the amide bond. The abstraction of a proton from water by glutamate 144 is partially rate limiting. The metal-bound hydroxide ion attacks the polarized carbonyl to generate the tetrahedral intermediate. Collapse of this intermediate requires the additional involvement of a general acid to donate a proton to the leaving amino acid, ornithine [PMID 10684608].  ArgE uses a binuclear metal center to promote substrate carbonyl polarization and assist in water hydrolysis. ArgE is nearly fully active upon the addition of one divalent Mn(II) ion. The second Mn(II) ion is likely to play a structural role. Mn(II) provides an ArgE enzyme that is nearly as capable as the Zn(II)-loaded form. Mn(II) binds 9 times more tightly to the first metal binding site and 10 times more tightly to the second metal binding site than Zn(II). Under physiological conditions in the absence of substrate, the second metal binding site is potentially occupied only when Mn(II) ions are present [PMID 17333302].
7. L-ornithine + carbamoyl phosphate <=> H+ + L-citrulline + phosphate (EC 2.1.3.3)
   enzyme: ornithine carbamoyltransferase, encoded by argI (b4254); inhibited by phosphate, N-δ-(phosphonoacetyl)-L-ornithine, Zn2+ (competitive), a sulfhydryl reagent, L-norvaline; Km carbamoyl phosphate 50 µM, L-ornithine 320 µM; evidence: experimental, PMID 3072022. Note: Isomerization of the enzyme occurs upon the binding of the substrate carbamoyl phosphate. This is essential for the stereospecific addition of the second substrate L-ornithine. Arg-57 mutant shows no isomerization. [PMID 2674127] Substrates bind in order, phosphate is the last product to be released. [PMID 4319] Arg-57 is critical for isomerization and ornithine binding [PMID 2674127, 3072022]
   enzyme: ornithine carbamoyltransferase, encoded by argF (b0273); inhibited by N-δ-(phosphonoacetyl)-L-ornithine, Zn2+ (competitive), a sulfhydryl reagent; Km carbamoyl phosphate 360 µM; evidence: experimental, PMID 4558857, 2118516. Note: Isomerization of the enzyme occurs upon the binding of the substrate carbamoyl phosphate. This is essential for the stereospecific addition of the second substrate L-ornithine. Arg-57 mutant shows no isomerization. [PMID 2674127] Substrates bind in order, phosphate is the last product to be released. [PMID 4319] Arg-57 is critical for isomerization and ornithine binding [PMID 2674127, 3072022]
   follows step 1
8. L-aspartate + L-citrulline + ATP => H+ + L-arginino-succinate + diphosphate + AMP (EC 6.3.4.5)
   enzyme: argininosuccinate synthetase, encoded by argG (b3172); evidence: computational, PMID 2123815
9. L-arginino-succinate <=> L-arginine + fumarate (EC 4.3.2.1)
   enzyme: argininosuccinate lyase, encoded by argH (b3960); activated by Ni2+, Co2+; inhibited by Zn2+, a sulfhydryl reagent; evidence: experimental, PMID 6762207

Genes (13): carA, carB, argA, argB, argC, gabT, astC, argD, argE, argI, argF, argG, argH

This is the pathway L-arginine biosynthesis I (via L-ornithine)

Identifier: ARGSYN-PWY
Pathway class: Arginine Biosynthesis
Part of: superpathway of arginine and polyamine biosynthesis
Sub-pathways: L-ornithine biosynthesis I
Linked pathways: L-ornithine -> transport of L-ornithine; L-glutamate -> transport of L-glutamate -> transport of glutamate -> L-glutamate:H+ symporter
Evidence: experimental

Summary:
General Background

The biosynthesis of L-arginine in both prokaryotes and eukaryotes is notable for its complexity and variability at the genetic level, and by its connection with several other pathways, such as pyrimidine and polyamine biosynthesis and certain degradative pathways. In Escherichia coli the L-arginine biosynthetic genes are scattered in several units of expression on the chromosome and are not strictly coordinated. Synthesis of the L-arginine biosynthetic enzymes is repressed by L-arginine under control of the arginine repressor encoded by the argR gene, forming the arginine regulon [PMID 17074904, 14168690]. In stationary phase cultures, positive control by RpoS is also required for full control of arginine biosynthesis [PMID 16504055]. The initial steps in the L-arginine biosynthesis pathway proceed via N-acetylated intermediates to L-ornithine, as shown here and in pathway L-ornithine biosynthesis I. The presumed reason for the acetylation is that it prevents the spontaneous cyclization of L-glutamate derivatives, which leads to L-proline biosynthesis (see L-proline biosynthesis I (from L-glutamate)) thus keeping the pathways leading to L-arginine and L-proline separate ([PMID 12633501] and references therein).

In microorganisms two alternative pathways have evolved that differ in the way the key intermediate N-acetyl-L-glutamate is formed and in the way the acetyl group is removed from another key intermediate, N-acetyl-L-ornithine. In this pathway, which is less common but found in the Enterobacteriaceae, N-acetyl-L-glutamate is formed by N-acetyl-L-glutamate synthase and N-acetyl-L-ornithine is hydrolyzed by the enzyme acetylornithine deacetylase, forming L-ornithine and acetate. In the other pathway which is found in most prokaryotic and eukaryotic microorganisms, the two reactions are linked: the acetyl group which is removed from N-acetyl-L-ornithine is recycled onto L-glutamate, regenerating N-acetyl-L-glutamate (see L-arginine biosynthesis II (acetyl cycle)). In a third pathway found in several eubacteria N-acetyl-L-ornithine is transcarbamylated directly to N-acetyl-L-citrulline, followed by deacetylation to L-citrulline (see pathway L-arginine biosynthesis III (via N-acetyl-L-citrulline)) (reviewed in [PMID 16432742]).

About This Pathway

In this pathway L-glutamate is acetylated to the key intermediate N-acetyl-glutamate by the enzyme N-acetyl-glutamate synthase, encoded by the argA gene. The acetyl donor for this reaction is acetyl-CoA. N-acetyl-glutamate is then converted in three enzymatic steps to a second key intermediate, N-acetyl-L-ornithine. In the fifth step the acetyl group is then hydrolytically removed by the enzyme acetylornithine deacetylase encoded by the argE gene, producing acetate and the L-arginine precursor L-ornithine. L-ornithine is combined with carbamoyl-phosphate to form L-citrulline, which is converted in two steps to L-arginine. Carbamoyl-phosphate is also a precursor in de novo pyrimidine biosynthesis (see superpathway of pyrimidine ribonucleotides de novo biosynthesis). 

The last three steps complete the assembly of the guanidino group of L-arginine from carbamoyl-phosphate and the amino group of L-aspartate. Pathway enzyme regulation occurs via L-arginine feedback inhibition of N-acetylglutamate synthase, and via allosteric activation of carbamoyl phosphate synthetase by L-ornithine. Allosteric inhibition of this enzyme by uridine 5'-phosphate balances the distribution of carbamoyl-phosphate in the arginine and pyrimidine biosynthetic pathways. A molecular kinetic model for arginine biosynthesis in E. coli that was supported by experimental measurements has been developed. The model took into account the complex genetic and metabolic regulatory network including de novo pyrimidine biosynthesis [PMID 18165237]].

In E. coli L-arginine is not only utilized in protein synthesis, but also as a precursor for the polyamines putrescine and subsequently spermidine (see putrescine biosynthesis I and the pathway link). This putrescine pathway is used when L-arginine concentrations are high enough to inhibit L-ornithine synthesis, which prevents the conversion of L-ornithine to putrescine (as in putrescine biosynthesis III) (reviewed in [PMID 16432742]).

Review: Charlier, D. and N. Glansdorff (2004) "Biosynthesis of Arginine and Polyamines." EcoSal 3.6.1.10
